Drug: Amantadine (INN)
KEGG drug D07441

Properties
  Formula: C10H17N
  Exact mass: 151.1361
  Mol weight: 151.25

Efficacy
  Antiviral, M2 protein inhibitor, Antiparkinsonian, Dopamine secretagogue

Targets
  Influenza A virus M2
  GRIN (NMDAR)

Pathways of the targets
  Neuroactive ligand-receptor interaction (hsa04080)
  Glutamatergic synapse (hsa04724)
  Dopaminergic synapse (hsa04728)
  Viral genome structure (ko03230)
  Influenza A (ko05164)

Metabolism
  Transporter: SLC22A2

Class
  Antiviral
  DG03029  Anti-influenza virus agent
  DG02841  Viral uncoating inhibitor
  Neuropsychiatric agent
  DG01498  NMDA receptor antagonist
  DG01967  Antiparkinson agent
  Transporter substrate
  DG02854  SLC22A2 substrate

Classification
  Anatomical Therapeutic Chemical (ATC) classification > N NERVOUS SYSTEM > N04 ANTI-PARKINSON DRUGS > N04B DOPAMINERGIC AGENTS > N04BB Adamantane derivatives > N04BB01 Amantadine
  Drug groups > Antiviral > DG03029  Anti-influenza virus agent > DG02841  Viral uncoating inhibitor > DG00860  Amantadine
  Drug groups > Neuropsychiatric agent > DG01498  NMDA receptor antagonist > DG00860  Amantadine
  Drug groups > Neuropsychiatric agent > DG01967  Antiparkinson agent > DG00860  Amantadine
  Drug groups > Transporter substrate > DG02854  SLC22A2 substrate > DG00860  Amantadine
  Target-based classification of drugs > Ion channels > Ligand-gated ion channels > Glutamate (ionotropic), NMDA > GRIN (NMDAR)
  Antimicrobials > Antivirals > Entry, fusion or uncoating inhibitor > Influenza virus uncoating inhibitor
  Drug metabolizing enzymes and transporters [br08309.html] > Drug transporters

Comment
  Adamantane derivative
  Same as: C06818
  ATC code: N04BB01
  Chemical structure group: DG00860
  Product (DG00860): D00777<JP/US>

Cross-references
  CAS: 768-94-5
  PubChem: 51091772
  ChEBI: 2618
  PDB-CCD: 308[PDBj]
  LigandBox: D07441
  J-GLOBAL: J6.971J
